Reaction: Alcohol (MNXM730842) + alpha-Amino acid (MNXM735846) = an alpha-amino acid ester (MNXM739549) + H2O (WATER)
Not balanced or not checked.
Compounds:
- Alcohol (MNXM730842; keggC:C00069), H4O*, charge 0, SMILES [H]O[*]([H])([H])[H]
- alpha-Amino acid (MNXM735846; keggC:C05167), C2H4NO2*, charge 0, SMILES [*]C(N)C(=O)O
- an alpha-amino acid ester (MNXM739549; chebi:83410), C2H4NO2*2, charge 1, SMILES [*]OC(=O)C([*])[NH3+]
- H2O (WATER; mnx:WATER), H2O, charge 0, SMILES [H]O[H]

The same reaction in each source database:
- KEGG: alpha-Amino acid ester + H2O <=> alpha-Amino acid + Alcohol

Names: alpha-amino-acid-ester aminoacylhydrolase; alpha-amino-acid esterase
EC numbers: 3.1.1.43 (alpha-amino-acid esterase)
Source identifiers: KEGG R04191
MetaNetX MNXR148594
